MNXR120090: adonixanthin hydroxylase

Reaction: 2 NADH (MNXM10) + 2 H(+) (MNXM1) + all-trans-adonixanthin (MNXM3897) + 2 O2 (MNXM735438) = 2,3,2',3'-tetrahydroxy-beta,beta-caroten-4-one (MNXM37596) + 2 NAD(+) (MNXM8) + 2 H2O (WATER)
Mass and charge balanced.
EC numbers: 1.14.13

The same reaction in each source database:
- MetaCyc RXN-16441 (adonixanthin hydroxylase): adonixanthin + 2 NADH + 2 H+ + 2 dioxygen = 2,3,2',3'-tetrahydroxy-beta,beta-caroten-4-one + 2 NAD+ + 2 H2O
- ModelSEED rxn44502 (adonixanthin hydroxylase): 2 NADH + 2 O2 + 2 H+ + Adonixanthin = 2 H2O + 2 NAD + 2,2'-dihydroxyadonixanthin
